ppp1cab (ZFIN:ZDB-GENE-030131-5512)
Organism: Danio rerio
Type: Gene Ontology causal activity model

Annotated activities:
- ppp1cab acts causally upstream of or within angiogenesis [PMID 19389629]